pha-3 (WB:WBGene00004012)
GO-CAM causal activity model. Organism: Caenorhabditis elegans.

Annotated activities:
- WBGene00004012 acts causally upstream of or within nematode pharynx development [PMID 8462849]